Caption: Notch Signaling Pathway in Alleviating Airway Inflammation, Remodeling, and Hyperresponsiveness in Asthma
Paper: Notch Signaling Pathway Interfering as a Possible Asthma Treatment: A Narrative Review. Jingya Wang, et al. J Asthma Allergy. 2025;18(NA). PMC11932036, F2
Pathway figure: Notch Signaling Pathway Interfering as a Possible Asthma Treatment: A Narrative Review
